Ro 48-8071
Mus musculus, Comparative Toxicogenomics Database, MeSH C105726

Effects on cell and tissue processes:
- Ro 48-8071 results in decreased positive regulation of cholesterol biosynthetic process (PMID 16330322)
- [Ro 48-8071 results in decreased positive regulation of cholesterol biosynthetic process] which results in decreased abundance of Cholesterol (PMID 16330322)
- [Ro 48-8071 results in decreased positive regulation of cholesterol biosynthetic process] which results in decreased abundance of lanostenol (PMID 16330322)
- [Ro 48-8071 results in decreased positive regulation of cholesterol biosynthetic process] which results in decreased abundance of Lanosterol (PMID 16330322)
- [Ro 48-8071 results in decreased positive regulation of cholesterol biosynthetic process] which results in increased abundance of 2,3,22,23-dioxidosqualene (PMID 16330322)
- [Ro 48-8071 results in decreased positive regulation of cholesterol biosynthetic process] which results in increased abundance of 2,3-oxidosqualene (PMID 16330322)
- [Ro 48-8071 results in decreased positive regulation of cholesterol biosynthetic process] which results in increased abundance of Squalene (PMID 16330322)
